Tomm22: innate immunity interactions
Curated in InnateDB. Organism: Mus musculus.

- Eed physically associates with Tomm22 (physical association). coimmunoprecipitation, stem cell, embryo, PMID 24457600